Compound: L-Propargylglycine
KEGG compound C22138

[Properties]
* Formula: C5H7NO2
* Exact mass: 113.0477
* Mol weight: 113.1146

[Reactions]
* 2-Amino-4-chloro-4-pentenoic acid <=> L-Propargylglycine + Cl- + H+ (R12409, EC 4.5.1.-)
* L-Propargylglycine + L-Glutamate <=> gamma-L-Glutamyl-L-propargylglycine (R12410, EC 6.3.2.-)

[Pathways]
* Biosynthesis of various other secondary metabolites (map00997)
* Metabolic pathways (map01100)
* Biosynthesis of secondary metabolites (map01110)

[Modules]
* Ethynylserine biosynthesis, lysine => ethynylserine (M00906)

[Cross-references]
* CAS: 23235-01-0
* PubChem: 405226329
* PDB-CCD: LPH[PDBj]
